High-throughput cluster 25
Organism: Saccharomyces cerevisiae S288C
Source: YHTP2008, clusters from affinity purification and mass spectrometry

Subunits:
DNA2
LCD1
RAD16
RAD52
RFA1
RFA2
RFA3
RIM1
RTT105
YDL156W

Related known complex: Replication factor A complex; NEF4 complex; DNA helicases; other DNA repair complexes